A biochemical reaction

Equation
ATP + [Tyrosine-3-monoxygenase] <=> ADP + Phospho-[tyrosine-3-monoxygenase]

Compounds
- ATP (C00002, C10H16N5O13P3)
- ADP (C00008, C10H15N5O10P2)
- [Tyrosine-3-monoxygenase] (C03643)
- Phospho-[tyrosine-3-monoxygenase] (C04214)

Substrate-product pairs
- ATP / ADP (RC00002)

This reaction is ATP:[L-tyrosine,tetrahydropteridine:oxygen oxidoreductase (3-hydroxylating)] O-phosphotransferase.
KEGG reaction R04275

Enzymes
- [tyrosine 3-monooxygenase] kinase (EC 2.7.11.6)

Cross-references
- RHEA: 17136
